Dynamic Protein S-Acylation
Regulation of Dynamic Protein S-Acylation. Jessica J. Chen, et al. Front Mol Biosci. 2021;8:656440. PMC8107437, F4

Schematics of acylation/deacylation regulation of H-RAS localization and signaling. DHHC9 S-acylates H-RAS to stablize its localization on plasma membrance (PM) and activates the Raf-Erk pathway to regulate focal adhesion.Once the S-acylation is removed by APT1, H-RAS that is only farnesylated does not bind PM and cycles to Golgi.
